Protein: Agtr2 (angiotensin II receptor, type 2)
Species: Rattus norvegicus
Database: PhosphoSitePlus regulatory sites
Protein type: GPCR, family 1; Membrane protein, integral; Membrane protein, multi-pass; Receptor, GPCR
UniProt: P35351

Modified sites with a known effect (1):
- S354 phosphorylation: MSCRKSSsLREMDTF | function: activity, induced | process: cell growth, altered | PMID 11040065
